Curated chemical-gene interactions, Comparative Toxicogenomics Database
Organism: Rattus norvegicus

Effects on cell and tissue processes:
- Rimonabant inhibits the reaction [the compound results in increased heat dissipation], in Body Regions (PMID 28846955)
- the compound results in increased heat dissipation, in Body Regions (PMID 28846955)

Compound: XLR-11 (MeSH C585106)
